# Hexokinase-1 (gene HK1, UniProt P19367, HMDBP00215, locus 10q22); also called Brain form hexokinase, HK I, Hexokinase type I

Organism: Homo sapiens
Type: enzyme
EC: 2.7.1.1
Location: Mitochondrion outer membrane
General function: Involved in ATP binding
Domains: Hexokinase_1 (PF00349), Hexokinase_2 (PF03727)

## Reactions
reaction R00299 (experimental data)
reaction R00867 (experimental data)
reaction R01326 (experimental data)
reaction R01600 (experimental data)
reaction R01786 (experimental data)
reaction R01961 (experimental data)
reaction R03920 (experimental data)

## Associated metabolites
Glucosamine; D-Mannose; Mannose 6-phosphate; D-Glucose; alpha-D-Glucose; Glucose 6-phosphate; D-Fructose; Adenosine triphosphate; D-Galactose; ADP; Beta-D-Fructose 6-phosphate; beta-D-Glucose 6-phosphate; Glucosamine 6-phosphate

## Pathways
Amino sugar and nucleotide sugar metabolism (map00520); Amino Sugar Metabolism (SMP00045); Butirosin and neomycin biosynthesis (map00524); Carbohydrate digestion and absorption (map04973); Fructose and mannose metabolism (map00051); Fructose and mannose metabolism (map00051); Fructose intolerance, hereditary (SMP00725); Fructosuria (SMP00561); G(M2)-Gangliosidosis: Variant B, Tay-sachs disease (SMP00534); Galactose metabolism (map00052); Galactose Metabolism (SMP00043); Galactosemia (SMP00182); Glycolysis / Gluconeogenesis (map00010); hexose metabolism; HIF-1 signaling pathway (map04066); Insulin signaling pathway (map04910); Salla Disease/Infantile Sialic Acid Storage Disease (SMP00240); Sialuria or French Type Sialuria (SMP00216); Starch and sucrose metabolism (map00500); Tay-Sachs Disease (SMP00390); Type II diabetes mellitus (map04930)

## Gene Ontology
Biological process: transmembrane transport; glycolysis; small molecule metabolic process; glucose transport; cellular glucose homeostasis
Cellular component: membrane raft; nucleus; mitochondrion; cytosol; mitochondrial outer membrane
Function: catalytic activity; atp binding; phosphotransferase activity, alcohol group as acceptor; adenyl ribonucleotide binding; adenyl nucleotide binding; purine nucleoside binding; nucleoside binding; transferase activity, transferring phosphorus-containing groups; transferase activity; hexokinase activity; binding
Molecular function: fructokinase activity; ATP binding; glucokinase activity; mannokinase activity
Process: glucose catabolic process; metabolic process; hexose metabolic process; glycolysis; primary metabolic process; carbohydrate metabolic process; small molecule metabolic process; alcohol metabolic process; glucose metabolic process; monosaccharide metabolic process

## References
PMID 15489334, PMID 15164054, PMID 3207429, PMID 9531504, PMID 10978502, PMID 1985912, PMID 1637300, PMID 9028305, PMID 8706938, PMID 9493266, PMID 9735292, PMID 10574795, PMID 10686099, PMID 7655856, PMID 12393545